Reactions with no subsystem in Escherichia coli DH5[alpha]
Subsystem of iEC1368_DH5a, a genome-scale metabolic model of Escherichia coli DH5[alpha]. It holds 79 reactions and 41 genes.

reaction | equation | compartment | EC | gene rule | PMID
DSBCGT: DsbC:glutathione thiotransferase | Protein disulfide isomerase II (oxidized) + 2 Reduced glutathione → Protein disulfide isomerase II (reduced) + Oxidized glutathione | periplasm | - | DsbC [locus_2154] | -
DSBDR: DsbD reductase | Fused thiol:disulfide interchange protein (oxidized) + Reduced thioredoxin → Fused thiol:disulfide interchange protein (reduced) + Oxidized thioredoxin | cytosol | - | (DsbD [locus_1167] and TrxC [locus_1247]) or (DsbD [locus_1167] and TrxA [locus_3160]) | -
DSBGGT: DsbG:glutathione thiotransferase | Periplasmic disulfide isomerase/thiol-disulphide oxidase (oxidized) + 2 Reduced glutathione → Periplasmic disulfide isomerase/thiol-disulphide oxidase (reduced) + Oxidized glutathione | periplasm | - | DsbG [locus_3288] | -
GRXR: Glutaredoxin reductase | Glutaredoxin (oxidized) + 2 Reduced glutathione → Glutaredoxin (reduced) + Oxidized glutathione | cytosol | 1.8.4.2 | GrxB [locus_2740] or GrxC [locus_1943] or GrxD [locus_735] or GrxA [locus_141] | -
PPTHpp: Phosphonate hydrogenase (periplasm) | H2O + Phosphonate → Hydrogen + Phosphate | periplasm | - | PhoA [locus_2257] | -
FLDR: Flavodoxin reductase (NADPH) | Flavodoxin (oxidized) - obsolete + H+ + NADPH → Flavodoxin (reduced) - obsolete + NADP+ | cytosol | 1.19.1.1 | (FldA [locus_3847] and Fpr [locus_2871]) or (FldB [locus_2156] and Fpr [locus_2871]) | -
2DHPACCOAH: dihydrophenylacetyl CoA Hydratase | 1,2-Dihydroxy-1,2-dihydrophenylacetyl-CoA → 2 Hydroxyphenylacetyl CoA + H2O | cytosol | - | - | -
3DHPACCOAH: dihydrophenylacetyl CoA Hydratase | 2 3 Dihydroxy 2 3 dihydrophenylacetyl CoA → 3 Hydroxyphenylacetyl CoA + H2O | cytosol | - | - | -
4PHACTE_1: Phenylacetyl CoA thioesterase | H2O + 4 Hydroxyphenylacetyl CoA → 4 Hydroxyphenylacetic acid + CoA | cytosol | - | PaaI [locus_3984] | -
4HALDD_1: aldehyde dehydrogenase  4 hydroxyphenylacetaldehyde  NAD | 4-Hydroxyphenylacetaldehyde + H2O + NAD+ → 4 Hydroxyphenylacetic acid + 2 H+ + NADH | cytosol | - | FeaB [locus_3996] | -
LIPIDAt1ex: Lipid IVa periplasm transport via vector periplasm to extracellular | Periplasmic lipid A binding protein + 2,3,2'3'-Tetrakis(beta-hydroxymyristoyl)-D-glucosaminyl-1,6-beta-D-glucosamine 1,4'-bisphosphate → 2 3 2'3' Tetrakis beta hydroxymyristoyl D glucosaminyl 1 6 beta D glucosamine 1 4' bisphosphate | periplasm | - | (LptB [locus_1634] and LptF [locus_3447] and LptG [locus_3448]) or (LptB [locus_1634] and LptF [locus_3447] and LptG [locus_3448] and LptC [locus_1636]) | -
PETNLA161pp: phosphoethanolamine transferase  c C16 1 | 2,3,2'3'-Tetrakis(beta-hydroxymyristoyl)-D-glucosaminyl-1,6-beta-D-glucosamine 1,4'-bisphosphate + Phosphatidylethanolamine (dihexadec-9enoyl, n-C16:1) → 1,2-Diacyl-sn-glycerol (dihexadec-9-enoyl, n-C16:1) + 1' Phosphoethanolamin lipidIVa | periplasm | - | EptB [locus_2949] | -
PETNENLA161pp: phosphoethanolamine transferase  c C16 1 | 1' Phosphoethanolamin lipidIVa + Phosphatidylethanolamine (dihexadec-9enoyl, n-C16:1) → 1,2-Diacyl-sn-glycerol (dihexadec-9-enoyl, n-C16:1) + 1' 4' bisphosphoethanolamin lipidIVa | periplasm | - | EptB [locus_2949] | -
14DENLIPIDAt1ex: diphosphoethanolamine lipid IVa transport via vector periplasm to extracellular | 1' 4' bisphosphoethanolamin lipidIVa + Periplasmic lipid A binding protein → 1' 4' bisphosphoethanolamin lipidIVa | periplasm | - | (LptB [locus_1634] and LptF [locus_3447] and LptG [locus_3448]) or (LptB [locus_1634] and LptF [locus_3447] and LptG [locus_3448] and LptC [locus_1636]) | -
PETNENLA181pp: phosphoethanolamine transferase  c C18 1 | 1' Phosphoethanolamin lipidIVa + Phosphatidylethanolamine (dioctadec-11-enoyl, n-C18:1) → 1,2-Diacyl-sn-glycerol (dioctadec-11-enoyl, n-C18:1) + 1' 4' bisphosphoethanolamin lipidIVa | periplasm | - | EptB [locus_2949] | -
LIPAcore: Lipa core abundances | 0.375 1' Phosphoethanolamin lipidIVa + 0.625 2,3,2'3'-Tetrakis(beta-hydroxymyristoyl)-D-glucosaminyl-1,6-beta-D-glucosamine 1,4'-bisphosphate → 2 3 2'3' Tetrakis beta hydroxymyristoyl D glucosaminyl 1 6 beta D glucosamine 1 4' bisphosphate | periplasm | - | - | -
LIPIDACOt1ex: Lipid IVa core periplasm transport via vector periplasm to extracellular | Periplasmic lipid A binding protein + 2 3 2'3' Tetrakis beta hydroxymyristoyl D glucosaminyl 1 6 beta D glucosamine 1 4' bisphosphate → 2 3 2'3' Tetrakis beta hydroxymyristoyl D glucosaminyl 1 6 beta D glucosamine 1 4' bisphosphate | periplasm | - | (LptB [locus_1634] and LptF [locus_3447] and LptG [locus_3448]) or (LptB [locus_1634] and LptF [locus_3447] and LptG [locus_3448] and LptC [locus_1636]) | -
PETNLA181pp: phosphoethanolamine transferase  c C18 1 | 2,3,2'3'-Tetrakis(beta-hydroxymyristoyl)-D-glucosaminyl-1,6-beta-D-glucosamine 1,4'-bisphosphate + Phosphatidylethanolamine (dioctadec-11-enoyl, n-C18:1) → 1,2-Diacyl-sn-glycerol (dioctadec-11-enoyl, n-C18:1) + 1' Phosphoethanolamin lipidIVa | periplasm | - | EptB [locus_2949] | -
HHEDA: HHED aldolase | 2 4 dihydroxy hept 2 ene 1 7 dioic acid → Pyruvate + Succinic semialdehyde | cytosol | - | RhmA [locus_967] | -
LIPAHT3ex: core oligosaccharide lipid IVa hexadecanoate transferase  n C16 0   extracellular membrane | H+ + Hexadecanoate (n-C16:0) + 2,3,2'3'-Tetrakis(beta-hydroxymyristoyl)-D-glucosaminyl-1,6-beta-D-glucosamine 1,4'-bisphosphate → H2O + Lipid IVa with palmitoyl | extracellular space | - | - | -
EDTXSA1: Endotoxin Synthesis myristoyl transferase | KDO(2)-lipid IV(A) with laurate + Myristoyl-ACP (n-C14:0ACP) → Acyl carrier protein + KDO 2 lipid A | cytosol | - | LpxM [locus_1991] | -
HEPTA1: heptosyltransferase I LPS core synthesis | ADP-L-glycero-D-manno-heptose + KDO 2 lipid A → ADP + H+ + Heptosyl kdo2 lipidA | cytosol | - | RfaC [locus_1932] | -
HEPTA2: heptosyltransferase II LPS core synthesis | ADP-L-glycero-D-manno-heptose + Heptosyl kdo2 lipidA → ADP + H+ + Heptosyl heptosyl kdo2 lipidA | cytosol | - | RfaF [locus_1933] | -
HEPKA1: LPS heptose kinase I LPS core synthesis | ATP + Heptosyl heptosyl kdo2 lipidA → ADP + H+ + Phospho heptosyl heptosyl kdo2 lipidA | cytosol | - | RfaP [locus_1923] | -
HEPTA3: heptosyltransferase III  LPS core synthesis | ADP-L-glycero-D-manno-heptose + Phospho heptosyl heptosyl kdo2 lipidA → ADP + H+ + Heptosyl-phospho-heptosyl-heptosyl-kdo2-lipidA | cytosol | - | RfaQ [locus_1921] | -
EDTXSB1: Endotoxin Synthesis  lauroyl transferase | Dodecanoyl-ACP (n-C12:0ACP) + KDO(2)-lipid IV(A) with laurate → Acyl carrier protein + KDO 2 lipid A with laurate | cytosol | - | LpxM [locus_1991] | -
HEPTB1: heptosyltransferase I LPS core synthesis | ADP-L-glycero-D-manno-heptose + KDO 2 lipid A with laurate → ADP + H+ + Heptosyl kdo2 lipidA with laurate | cytosol | - | RfaC [locus_1932] | -
HEPTB2: heptosyltransferase II LPS core synthesis | ADP-L-glycero-D-manno-heptose + Heptosyl kdo2 lipidA with laurate → ADP + H+ + Heptosyl heptosyl kdo2 lipidA with laurate | cytosol | - | RfaF [locus_1933] | -
HEPKB1: LPS heptose kinase I LPS core synthesis | ATP + Heptosyl heptosyl kdo2 lipidA with laurate → ADP + H+ + Phospho heptosyl heptosyl kdo2 lipidA with laurate | cytosol | - | RfaP [locus_1923] | -
HEPTB3: heptosyltransferase III  LPS core synthesis | ADP-L-glycero-D-manno-heptose + Phospho heptosyl heptosyl kdo2 lipidA with laurate → ADP + H+ + Heptosyl phospho heptosyl heptosyl kdo2 lipidA with laurate | cytosol | - | RfaQ [locus_1921] | -
EDTXSCOF120: Endotoxin Synthesis  phosphotransferase  n C12 0 | Core oligosaccharide lipid A + 1,2-didodecanoyl-sn-glycerol 3-phosphate → 1,2-Diacyl-sn-glycerol (didodecanoyl, n-C12:0) + Core oligosaccharide lipid A with 1' diphosphate | periplasm | - | LpxT [locus_2508] | -
EDTXSCOF: Endotoxin Synthesis  lipid A Structures | 0.05 Core oligosaccharide lipid A with laurate + 0.3133 Core oligosaccharide lipid A with 1' diphosphate + 0.6267 Core oligosaccharide lipid A → | periplasm | - | - | -
EDTXSF120: Endotoxin Synthesis  phosphotransferase  n C12 0 | KDO 2 lipid A + 1,2-didodecanoyl-sn-glycerol 3-phosphate → 1,2-Diacyl-sn-glycerol (didodecanoyl, n-C12:0) + KDO 2 lipid A with 1 diphosphate | periplasm | - | LpxT [locus_2508] | -
EDTXS_core: Endotoxin Synthesis  lipid A Structures | 0.6267 KDO 2 lipid A + 0.05 KDO 2 lipid A with laurate + 0.3133 KDO 2 lipid A with 1 diphosphate → KDO(2)-lipid (A) | periplasm | - | - | -
LIPAt1ex: Lipid A periplasm transport via vector periplasm to extracellular | Periplasmic lipid A binding protein + KDO(2)-lipid (A) → KDO 2 lipid A | periplasm | - | (LptB [locus_1634] and LptF [locus_3447] and LptG [locus_3448]) or (LptB [locus_1634] and LptF [locus_3447] and LptG [locus_3448] and LptC [locus_1636]) | -
EDTXSF140: Endotoxin Synthesis  phosphotransferase  n C14 0 | KDO 2 lipid A + 1,2-ditetradecanoyl-sn-glycerol 3-phosphate → 1,2-Diacyl-sn-glycerol (ditetradecanoyl, n-C14:0) + KDO 2 lipid A with 1 diphosphate | periplasm | - | LpxT [locus_2508] | -
EDTXSF141: Endotoxin Synthesis  phosphotransferase  n C14 1 | KDO 2 lipid A + 1,2-ditetradec-7-enoyl-sn-glycerol 3-phosphate → 1,2-Diacyl-sn-glycerol (ditetradec-7-enoyl, n-C14:1) + KDO 2 lipid A with 1 diphosphate | periplasm | - | LpxT [locus_2508] | -
EDTXSCOF140: Endotoxin Synthesis  phosphotransferase  n C14 0 | Core oligosaccharide lipid A + 1,2-ditetradecanoyl-sn-glycerol 3-phosphate → 1,2-Diacyl-sn-glycerol (ditetradecanoyl, n-C14:0) + Core oligosaccharide lipid A with 1' diphosphate | periplasm | - | LpxT [locus_2508] | -
EDTXSCOF141: Endotoxin Synthesis  phosphotransferase  n C14 1 | Core oligosaccharide lipid A + 1,2-ditetradec-7-enoyl-sn-glycerol 3-phosphate → 1,2-Diacyl-sn-glycerol (ditetradec-7-enoyl, n-C14:1) + Core oligosaccharide lipid A with 1' diphosphate | periplasm | - | LpxT [locus_2508] | -
EDTXSCOF160: Endotoxin Synthesis  phosphotransferase  n C16 0 | Core oligosaccharide lipid A + 1,2-dihexadecanoyl-sn-glycerol 3-phosphate → 1,2-Diacyl-sn-glycerol (dihexadecanoyl, n-C16:0) + Core oligosaccharide lipid A with 1' diphosphate | periplasm | - | LpxT [locus_2508] | -
EDTXSCOF161: Endotoxin Synthesis  phosphotransferase  n C16 1 | Core oligosaccharide lipid A + 1,2-dihexadec-9-enoyl-sn-glycerol 3-phosphate → 1,2-Diacyl-sn-glycerol (dihexadec-9-enoyl, n-C16:1) + Core oligosaccharide lipid A with 1' diphosphate | periplasm | - | LpxT [locus_2508] | -
EDTXSCOF180: Endotoxin Synthesis  phosphotransferase  n C18 0 | Core oligosaccharide lipid A + 1,2-dioctadecanoyl-sn-glycerol 3-phosphate → 1,2-Diacyl-sn-glycerol (dioctadecanoyl, n-C18:0) + Core oligosaccharide lipid A with 1' diphosphate | periplasm | - | LpxT [locus_2508] | -
EDTXSCOF181: Endotoxin Synthesis  phosphotransferase  n C18 1 | Core oligosaccharide lipid A + 1,2-dioctadec-11-enoyl-sn-glycerol 3-phosphate → 1,2-Diacyl-sn-glycerol (dioctadec-11-enoyl, n-C18:1) + Core oligosaccharide lipid A with 1' diphosphate | periplasm | - | LpxT [locus_2508] | -
EDTXSF160: Endotoxin Synthesis  phosphotransferase  n C16 0 | KDO 2 lipid A + 1,2-dihexadecanoyl-sn-glycerol 3-phosphate → 1,2-Diacyl-sn-glycerol (dihexadecanoyl, n-C16:0) + KDO 2 lipid A with 1 diphosphate | periplasm | - | LpxT [locus_2508] | -
EDTXSF161: Endotoxin Synthesis  phosphotransferase  n C16 1 | KDO 2 lipid A + 1,2-dihexadec-9-enoyl-sn-glycerol 3-phosphate → 1,2-Diacyl-sn-glycerol (dihexadec-9-enoyl, n-C16:1) + KDO 2 lipid A with 1 diphosphate | periplasm | - | LpxT [locus_2508] | -
O6MANT1: mannosyltransferase I  LPS O6 antigen biosynthesis | GDP-D-mannose + Undecaprenyl diphospho N-acetyl-glucosamine → GDP + Mannosyl N acetylglucosamyl undecaprenyl diphosphate | cytosol | - | - | -
O6MANT2: mannosyltransferase II  LPS O6 antigen biosynthesis | GDP-D-mannose + Mannosyl N acetylglucosamyl undecaprenyl diphosphate → GDP + Mannosyl mannosyl N acetylglucosamyl undecaprenyl diphosphate | cytosol | - | - | -
O6GALT1: galactosyltransferase I  LPS O6 antigen biosynthesis | Mannosyl mannosyl N acetylglucosamyl undecaprenyl diphosphate + UDP-N-acetyl-D-galactosamine → N acetylgalactosamyl mannosyl mannosyl N acetylglucosamyl undecaprenyl diphosphate + UDP | cytosol | - | - | -
O6GLCT1: glucosyltransferase I  LPS O16 antigen biosynthesis | N acetylgalactosamyl mannosyl mannosyl N acetylglucosamyl undecaprenyl diphosphate + UDPglucose → O6 antigen undecaprenyl diphosphate + UDP | cytosol | - | - | -
EDTXSF180: Endotoxin Synthesis  phosphotransferase  n C18 0 | KDO 2 lipid A + 1,2-dioctadecanoyl-sn-glycerol 3-phosphate → 1,2-Diacyl-sn-glycerol (dioctadecanoyl, n-C18:0) + KDO 2 lipid A with 1 diphosphate | periplasm | - | LpxT [locus_2508] | -
EDTXSF181: Endotoxin Synthesis  phosphotransferase  n C18 1 | KDO 2 lipid A + 1,2-dioctadec-11-enoyl-sn-glycerol 3-phosphate → 1,2-Diacyl-sn-glycerol (dioctadec-11-enoyl, n-C18:1) + KDO 2 lipid A with 1 diphosphate | periplasm | - | LpxT [locus_2508] | -
O6AP1pp: O6 antigen polymerase  periplasm | 2 O6 antigen undecaprenyl diphosphate → H+ + O6 antigen x2 undecaprenyl diphosphate + Undecaprenyl diphosphate | periplasm | - | Cld [locus_4114] | -
O6AP2pp: O6 antigen polymerase  periplasm | O6 antigen x2 undecaprenyl diphosphate + O6 antigen undecaprenyl diphosphate → H+ + O6 antigen x3 undecaprenyl diphosphate + Undecaprenyl diphosphate | periplasm | - | Cld [locus_4114] | -
O6AP3pp: O6 antigen polymerase  periplasm | O6 antigen x3 undecaprenyl diphosphate + O6 antigen undecaprenyl diphosphate → H+ + O6 antigen x4 undecaprenyl diphosphate + Undecaprenyl diphosphate | periplasm | - | Cld [locus_4114] | -
O6A4Lpp: O6 anitgen  x4  ligase  periplasm | Core oligosaccharide lipid A + O6 antigen x4 undecaprenyl diphosphate → H+ + O6 antigen x4 core oligosaccharide lipid A + Undecaprenyl diphosphate | periplasm | - | - | -
O6A4COLIPAt1ex: O6 antigen  x4  core oligosaccharide lipid A transport  periplasm to extracellular | Periplasmic lipid A binding protein + O6 antigen x4 core oligosaccharide lipid A → O6 antigen x4 core oligosaccharide lipid A | periplasm | - | (LptB [locus_1634] and LptF [locus_3447] and LptG [locus_3448]) or (LptB [locus_1634] and LptF [locus_3447] and LptG [locus_3448] and LptC [locus_1636]) | -
EDTXSCOF1: Endotoxin Synthesis  phosphorylase | Core oligosaccharide lipid A + Undecaprenyl diphosphate → Core oligosaccharide lipid A with 1' diphosphate + Undecaprenyl phosphate | periplasm | - | LpxT [locus_2508] | -
EDTXSF1: Endotoxin Synthesis  phosphorylase | KDO 2 lipid A + Undecaprenyl diphosphate → KDO 2 lipid A with 1 diphosphate + Undecaprenyl phosphate | periplasm | - | LpxT [locus_2508] | -
ENLIPAt1ex: phosphoethanolamine Lipid A periplasm transport via vector periplasm to extracellular | Periplasmic lipid A binding protein + Phosphoethanolamine KDO(2)-lipid (A) → Phosphoethanolamine KDO 2 lipid A | periplasm | - | (LptB [locus_1634] and LptF [locus_3447] and LptG [locus_3448]) or (LptB [locus_1634] and LptF [locus_3447] and LptG [locus_3448] and LptC [locus_1636]) | -
COLIPAt1ex: core oligosaccharide lipid A transport via vector  periplasm to extracellular | Periplasmic lipid A binding protein + Core oligosaccharide lipid A → Core oligosaccharide lipid A with abundances | periplasm | - | (LptB [locus_1634] and LptF [locus_3447] and LptG [locus_3448]) or (LptB [locus_1634] and LptF [locus_3447] and LptG [locus_3448] and LptC [locus_1636]) | -
ECA4COLIPAt1ex: enterobacterial common antigen  x4  core oligosaccharide lipid A transport  periplasm to extracellular | Periplasmic lipid A binding protein + (enterobacterial common antigen)x4 core oligosaccharide lipid A → enterobacterial common antigen x4 core oligosaccharide lipid A | periplasm | - | (LptB [locus_1634] and LptF [locus_3447] and LptG [locus_3448]) or (LptB [locus_1634] and LptF [locus_3447] and LptG [locus_3448] and LptC [locus_1636]) | -
GLCTRA1: glucosyltransferase I LPS core synthesis | R1 inner core oligosaccharide lipid A E coli + UDPglucose → R1 glucosyl inner core oligosaccharide lipid A + H+ + UDP | cytosol | - | RfaG [locus_1922] | -
GLCR1TRA2: glucosyltransferase II  LPS R1 core synthesis | R1 glucosyl glucosyl inner core oligosaccharide lipid A + UDPglucose → R1 glucosyl glucosyl glucosyl inner core oligosaccharide lipid A + H+ + UDP | cytosol | - | - | -
ACOLIPAt1ex: arabinose modified core oligosaccharide lipid A transport via vector  periplasm to extracellular | Periplasmic lipid A binding protein + 4-Amino-4-deoxy-L-arabinose modified core oligosaccharide lipid A → 4 Amino 4 deoxy L arabinose modified core oligosaccharide lipid A | periplasm | - | (LptB [locus_1634] and LptF [locus_3447] and LptG [locus_3448]) or (LptB [locus_1634] and LptF [locus_3447] and LptG [locus_3448] and LptC [locus_1636]) | -
CLIPAt1ex: cold Lipid A periplasm transport via vector periplasm to extracellular | Periplasmic lipid A binding protein + Cold adapted KDO(2)-lipid (A) → Cold adapted KDO 2 lipid A | periplasm | - | (LptB [locus_1634] and LptF [locus_3447] and LptG [locus_3448]) or (LptB [locus_1634] and LptF [locus_3447] and LptG [locus_3448] and LptC [locus_1636]) | -
GLCTRB1: glucosyltransferase I LPS core synthesis | R1 inner core oligosaccharide lipid A E coli with laurate + UDPglucose → R1 glucosyl inner core oligosaccharide lipid A with laurate + H+ + UDP | cytosol | - | RfaG [locus_1922] | -
PUTAM: 2.6.1.82-RXN | 2-Oxoglutarate + Putrescine ⇌ L-Glutamate + H2O + 1-pyrroline | cytosol | - | PatA [locus_1763] | -
ASNO: RXN-13456 | L-Glutamate + N-acetylglutaminylglutamine amide → L-Glutamine + N-acetylglutaminylglutamine | cytosol | - | YafJ [locus_4193] | -
DOGULND: 3-DEHYDRO-L-GULONATE-2-DEHYDROGENASE-RXN | 2,3-Dioxo-L-gulonate + H+ + NADPH → 3-Dehydro-L-gulonate + NADP+ | cytosol | - | YiaK [locus_2980] | -
CMLBL: CARBOXYMETHYLENEBUTENOLIDASE-RXN | 4-carboxylatomethylenebut-2-en-4-olide + H2O → H+ + Maleylacetate | cytosol | - | locus_3634 or locus_3636 or YsgA [locus_3112] | -
CHDLDH: CYCLOHEXADIENYL-DEHYDROGENASE-RXN | L-Arogenate + NAD+ → CO2 + NADH + L-Tyrosine | cytosol | - | TyrA [locus_291] | -
DHXAN: DHLBXANAU-RXN | Chloride + Glycolate + H+ ⇌ Chloroacetate + H2O | cytosol | - | YigB [locus_3129] | -
ARABD: L-ARABINOSE-1-DEHYDROGENASE-RXN | L-arabinono-1,4-lactone + H+ + NADH ⇌ L-Arabinose + NAD+ | cytosol | - | YdgJ [locus_766] | -
IDTDH: L-IDITOL-2-DEHYDROGENASE-RXN | H+ + NADH + L Sorbose → L-iditol + NAD+ | cytosol | - | YjjN [locus_2437] | -
GLCR1TRB2: glucosyltransferase II  LPS R1 core synthesis | R1 glucosyl glucosyl inner core oligosaccharide lipid A with laurate + UDPglucose → R1 glucosyl glucosyl glucosyl inner core oligosaccharide lipid A with laurate + H+ + UDP | cytosol | - | - | -
TARTH: RXN-8643 | 2-hydroxy-3-oxosuccinate(2-) + H+ + NADH ⇌ (2R,3S)-tartrate + NAD+ | cytosol | - | DmlA [locus_584] | -
DIEHLAC: RXN-9868 | H2O + Trans-dienelactone → H+ + Maleylacetate | cytosol | - | locus_3634 or locus_3636 or YsgA [locus_3112] | -
SUCP: SUCROSE-PHOSPHORYLASE-RXN | Phosphate + Sucrose → D-Fructose + D-Glucose 1-phosphate | cytosol | - | YcjM [locus_3238] | -
LTARTDH: TARTRATE-DEHYDROGENASE-RXN | 2-hydroxy-3-oxosuccinate(2-) + H+ + NADH ⇌ NAD+ + L-tartrate | cytosol | - | DmlA [locus_584] | -